EC 1.14.19.1: stearoyl-CoA 9-desaturase (BRENDA) (part 16 of 17)
Reaction: stearoyl-CoA + 2 ferrocytochrome b5 + O2 + 2 H+ = oleoyl-CoA + 2 ferricytochrome b5 + 2 H2O

Purification:
- ammonium sulfate precipitation, gel filtration, ultra filtration, ion-exchange; Rattus norvegicus [Jones 1981]
- anionic and nonionic detergents, solubilization and ion-exchange; Gallus gallus [Prasad 1979]
- different fractions by sonication and centrifugation, ion-exchange; Rattus norvegicus [Strittmatter 1978]
- ion-exchange; Rattus norvegicus [Prasad 1979]
- near complete transfer of the in vitro expressed enzyme integral membrane protein into the liposomes, followed by single step purification via centrifugation in a density gradient yielded proteoliposomes with the desaturase in high purity as judged by capillary electrophoresis, method optimization of cell-free translation to the assembly and purification of integral membrane protein complexes, overview; Homo sapiens [Goren 2008]
- partially; Rattus norvegicus [Fujiwara 1983, Jeffcoat 1977a, Jeffcoat 1977b]
- preparation of 11 fractions, ion-exchange, gel filtration; Rattus norvegicus [Strittmatter 1974]
- recombinant isozyme SCD1 from Saccharomyces cerevisiae monounsaturated fatty acid auxotroph L8-14C, incorporation of zinc instead of iron into the protein is likely an artifact of protein overexpression, and zinc remains the predominant metal species even when the growth media and purification solutions are supplemented with iron; Mus musculus [Bai 2015]
- recombinant isozyme SCD1 partially from transfected HEL-293 cells by microsome preparation; Mesocricetus auratus [Wang 2008]
- recombinant isozyme SCD2 partially from transfected HEL-293 cells by microsome preparation; Mesocricetus auratus [Wang 2008]
- recombinant isozyme SCD3 partially from transfected HEL-293 cells by microsome preparation; Mesocricetus auratus [Wang 2008]
- several extractions besides ion-exchange and gel filtration; Gallus gallus [Joshi 1981]
- sucrose gradient, filtration; Sus scrofa [Ghesquier 1983]

Renaturation:
- in vitro reconstitution of the non-heme iron and heme active sites to a functional reconstituted enzyme complex after in vitro translation and protein integration into liposomes, method optimization, overview; Homo sapiens [Goren 2008]

Application:
- agriculture (disease resistance); Arabidopsis sp. [Kachroo 2001]
- agriculture (higher enzymic acitivity in Jersey-sired cattle than in Limousin-sired cattle, positive relationship between adipose tissue beta-carotene and desaturation); Bos taurus [Siebert 2003]
- drug development (SCD-1 is a promising target for the treatment of cancer, skin disorders and metabolic diseases, development of clinical drug candidates); Mus musculus, Homo sapiens [Koeberle 2016]
- drug development (isozyme SCD1 may represent a therapeutic target to control obesity and the progression of related metabolic diseases including type 2 diabetes and hepatic steatosis); Homo sapiens [ALJohani 2017]
- medicine (DELTA9 desaturase and abdominal adiposity are positively associated independently of insulin resistance and dietary saturated fatty acids intake, DELTA9 desaturase is positively associated with blood lipids independent of the insulin resistance, abdominal adiposity, and dietary saturated fatty acid intake); Homo sapiens [Zhou 2009]
- medicine (isozyme SCD1 may represent a therapeutic target to control obesity and the progression of related metabolic diseases including type 2 diabetes and hepatic steatosis); Homo sapiens [ALJohani 2017]
- medicine (potential use of SCD1 as a target in the treatment of some eye diseases); Mus musculus [Miyazaki 2001]
- medicine (targeting SCD1 in combination with sorafenib may be another therapeutic strategy against liver cancer. SCD1 may be a biomarker for sorafenib response and personalized medicine for hepatocellular carcinoma); Homo sapiens [Ma 2017]
- medicine (the gene combination of macrophage migration inhibitory factor and stearoyl-CoA desaturase 1 is a prognostic marker for the overall outcome of soft tissue sarcomas); Homo sapiens [Takahashi 2013]
- medicine (treatment with enzyme-specific antisense oligonucleotide inhibitors results in prevention of diet-induced obesity with reductions in the ratio of oleate to stearoyl-CoA in tissues and plasma. Correlation with reduced body adiposity, hepatomegaly and steatosis); Mus musculus [Jiang 2005]
- pharmacology (enhancing SCD1-mediated desaturation of saturated fatty acids and subsequent formation of neutral lipid droplets may become a promising therapeutic target to reduce saturated fatty acid-induced lipotoxicity in the pathogenesis of diabetic nephropathy); Mus musculus [Iwai 2016]
- pharmacology (targeting SCD1 in combination with sorafenib may be another therapeutic strategy against liver cancer. Clinically, SCD1 serves as a good predictive marker for patient responses to sorafenib treatment. Targeting SCD1 synergizes the effect of sorafenib both in vitro and in vivo); Homo sapiens [Ma 2017]

Names used:
- ACOD4; Homo sapiens [Igal 2010]
- acyl-CoA desaturase; Bombus lucorum [Matouskova 2008]
- delta-9 desaturase; Rattus norvegicus, Mus musculus [Li 2009a, Sampath 2014]
- DELTA9 desaturase; Homo sapiens, Rattus norvegicus, Bombus lucorum, Bos taurus, Mus musculus [Koltun 2009a, Koltun 2009c, Matouskova 2008, Soyeurt 2008, Lausada 2009, Su 2010, Nashed 2012, Nagi 1983, Rodriguez-Cuenca 2016]
- DELTA9 fatty acid desaturase; Pseudoalteromonas sp. [Li 2009c]
- DELTA9 terminal desaturase; Gallus gallus [Joshi 1981, Sreekrishna 1980]
- DELTA9-desaturase; Bos taurus, Dendrolimus punctatus [Shingfield 2006, Taugbol 2008, Lienard 2010]
- DELTA9-fatty-acid desaturase; Dendrolimus punctatus [Lienard 2010]
- DELTA9D; Rattus norvegicus [Li 2009a]
- DesA3; Mycobacterium tuberculosis [Chang 2008]
- desaturase 9; Homo sapiens [Zhou 2009]
- Dpu-DELTA9-KPSE; Dendrolimus punctatus [Lienard 2010]
- FAD9; Pseudoalteromonas sp. [Li 2009c]
- fatty acid desaturase; Homo sapiens [Lausada 2009]
- hSCD1; Homo sapiens [Wang 2005]
- hSCD5; Homo sapiens [Wang 2005]
- membrane-bound stearoyl-CoA DELTA9 desaturase; Mycobacterium tuberculosis [Chang 2008]
- NPVE desaturase; Bombus lucorum [Matouskova 2008]
- SCD; Homo sapiens, Sus scrofa, Bos taurus, Mesocricetus auratus, Rattus norvegicus, Plasmodium falciparum, Trypanosoma brucei [Scaglia 2005a, Doran 2006, Riserus 2005, Archibeque 2005, Scaglia 2005b, Major 2008, Toyama 2007, Lengi 2007, Wang 2008, Melhus 2008, Goren 2008, Koltun 2009a, Koltun 2009b, Koltun 2009c, Taugbol 2008, Velliquette 2009, Soyeurt 2008, Gratraud 2009, Reh 2008, Alloatti 2011, Ramtohul 2011, Takahashi 2013, Aardema 2017]
- SCD-1; Gallus gallus, Homo sapiens, Mus musculus, Tigriopus kingsejongensis [Shang 2005, Peter 2008, Uto 2009a, Uto 2009b, Uto 2010, Petersson 2008, Kotronen 2009, Koeberle 2016, Jung 2016, Lyn 2014]
- SCD-1 (isoform); Mus musculus [Paton 2009]
- SCD-2; Tigriopus kingsejongensis [Jung 2016]
- SCD-2 (isoform); Mus musculus [Paton 2009]
- SCD-3 (isoform); Mus musculus [Paton 2009]
- SCD-4 (isoform); Mus musculus [Paton 2009]
- SCD1; Mus musculus, Homo sapiens, Rattus norvegicus, Bos taurus, Sus scrofa [Jiang 2005, Hulver 2005, Biddinger 2005, Biddinger 2006, Voss 2005, Dobrzyn 2006a, Mutch 2005, Mainieri 2006, Chung 2007, Man 2006, Sampath 2007, Flowers 2006, Gutierrez-Juarez 2006, Dobrzyn 2006b, Dobrzyn 2005, Dobrzyn 2008a, Mar-Heyming 2008, Zhao 2007, Xin 2008, Stefan 2008, Christianson 2008, Yee 2008, Liu 2007, Lengi 2007, Soulard 2008]
- SCD1; further papers [Dillon 2008, Macdonald 2009, Flowers 2009, Li 2009a, Chen 2008, Peter 2009, Issandou 2009, Dobrzyn 2008b, Liu 2009, Sampath 2009, Li 2009b, Stamatikos 2013, Matter 2013, Yang 2013, Yang 2014, Nashed 2012, Yokoyama 2012, Sampath 2014, Aardema 2017, Sun 2015, Iwai 2016, Ma 2017, Yang 2017, Bai 2015, Rodriguez-Cuenca 2016]
- SCD1; further papers [Poliakov 2017, Chen 2016, ALJohani 2017]
- SCD2; Mus musculus, Rattus norvegicus [Dobrzyn 2006a, Mutch 2005, Christianson 2008, Toyama 2007, ALJohani 2017]
- SCD3; Mus musculus [Dobrzyn 2006a, Mutch 2005, Bai 2015, ALJohani 2017]
- SCD4; Mus musculus [Miyazaki 2003, Dobrzyn 2006a, ALJohani 2017]
- SCD5; Homo sapiens [ALJohani 2017]
- stearoyl CoA desaturase; Mesocricetus auratus [Major 2008]
- stearoyl coenzyme-A desaturase 1; Homo sapiens, Rattus norvegicus [Powell 2010]
- stearoyl-ACP DELTA9 desaturase; Ricinus communis [Tremblay 2010]

References:
[Strittmatter 1974] Strittmatter, P.; Spatz, L.; Corcoran, D.; Rogers, M.J.; Setlow, B.; Redline, R. Purification and properties of rat liver microsomal stearyl coenzyme A desaturase (1974), Proc. Natl. Acad. Sci. USA, 71, 4565-4569.
[Joshi 1981] Joshi, V.C.; Prasad, M.R.; Sreekrishna, K. Terminal enzyme of stearoyl-CoA desaturation from chicken liver (1981), Methods Enzymol., 71, 252-258.
[Jones 1981] Jones, D.P.; Gaylor, J.L. A non-substrate-binding protein that stimulates microsomal stearyl-CoA desaturase (1981), Methods Enzymol., 71, 258-263.
[Strittmatter 1978] Strittmatter, P.; Enoch, H.G. Purification of stearyl-CoA desaturase from liver (1978), Methods Enzymol., 52, 188-193.
[Fujiwara 1983] Fujiwara, Y.; Okayasu, T.; Ishibashi, T.; Imai, Y. Immunochemical evidence for the enzymatic difference of DELTA6-desaturase from DELTA9- and DELTA5-desaturase in rat liver microsomes (1983), Biochem. Biophys. Res. Commun., 110, 36-41.
[Sreekrishna 1980] Sreekrishna, K.; Joshi, V.C. Inhibition of the microsomal stearoyl coenyme A desaturation by divalent copper and its chelates (1980), Biochim. Biophys. Acta, 619, 267-273.
[Jeffcoat 1977a] Jeffcoat, R.; Brawn, P.R.; Safford, R.; James, A.T. Properties of rat liver microsomal stearoyl-coenzyme A desaturase (1977), Biochem. J., 161, 431-437.
[Jeffcoat 1977b] Jeffcoat, R. The physiological role and control of mammalian fatty acyl-coenzyme A desaturases (1977), Biochem. Soc. Trans., 5, 811-818.
[Prasad 1979] Prasad, M.R.; Joshi, V.C. Purification and properties of hen liver microsomal terminal enzyme involved in stearoyl coenzyme A desaturation and its quantitation in neonatal chicks (1979), J. Biol. Chem., 254, 6362-6369.
[Ghesquier 1983] Ghesquier, D.; Carreau, J.P.; Robert, J.C.; Abastado, M.; Cheret, A.M.; Lewin, M.J.M. Cytochrome b5-dependent DELTA9 desaturation of fatty acids in gastric microsomes (1983), Biochim. Biophys. Acta, 751, 349-354.
[Miyazaki 2001] Miyazaki, M.; Kim, H.J.; Man, W.C.; Ntambi, J.M. Oleoyl-CoA is the major de novo product of stearoyl-CoA desaturase 1 gene isoform and substrate for the biosynthesis of the Harderian gland 1-alkyl-2,3-diacylglycerol (2001), J. Biol. Chem., 276, 39455-39461.
[Kachroo 2001] Kachroo, P.; Shanklin, J.; Shah, J.; Whittle, E.J.; Klessig, D.F. A fatty acid desaturase modulates the activation of defense signaling pathways in plants (2001), Proc. Natl. Acad. Sci. USA, 98, 9448-9453.
[Miyazaki 2003] Miyazaki, M.; Jacobson, M.J.; Man, W.C.; Cohen, P.; Asilmaz, E.; Friedman, J.M.; Ntambi, J.M. Identification and characterization of murine SCD4, a novel heart-specific stearoyl-CoA desaturase isoform regulated by leptin and dietary factors (2003), J. Biol. Chem., 278, 33904-33911.
[Jiang 2005] Jiang, G.; Li, Z.; Liu, F.; Ellsworth, K.; Dallas-Yang, Q.; Wu, M.; Ronan, J.; Esau, C.; Murphy, C.; Szalkowski, D.; Bergeron, R.; Doebber, T.; Zhang, B.B. Prevention of obesity in mice by antisense oligonucleotide inhibitors of stearoyl-CoA desaturase-1 (2005), J. Clin. Invest., 115, 1030-1038.
[Siebert 2003] Siebert, B.D.; Pitchford, W.S.; Kruk, Z.A.; Kuchel, H.; Deland, M.P.; Bottema, C.D. Differences in DELTA9 desaturase activity between Jersey- and Limousin-sired cattle (2003), Lipids, 38, 539-543.
[Wang 2005] Wang, J.; Yu, L.; Schmidt, R.E.; Su, C.; Huang, X.; Gould, K.; Cao, G. Characterization of HSCD5, a novel human stearoyl-CoA desaturase unique to primates (2005), Biochem. Biophys. Res. Commun., 332, 735-742.
[Scaglia 2005a] Scaglia, N.; Caviglia, J.M.; Igal, R.A. High stearoyl-CoA desaturase protein and activity levels in simian virus 40 transformed-human lung fibroblasts (2005), Biochim. Biophys. Acta, 1687, 141-151.
[Doran 2006] Doran, O.; Moule, S.K.; Teye, G.A.; Whittington, F.M.; Hallett, K.G.; Wood, J.D. A reduced protein diet induces stearoyl-CoA desaturase protein expression in pig muscle but not in subcutaneous adipose tissue: relationship with intramuscular lipid formation (2006), Br. J. Nutr., 95, 609-617.
[Hulver 2005] Hulver, M.W.; Berggren, J.R.; Carper, M.J.; Miyazaki, M.; Ntambi, J.M.; Hoffman, E.P.; Thyfault, J.P.; Stevens, R.; Dohm, G.L.; Houmard, J.A.; Muoio, D.M. Elevated stearoyl-CoA desaturase-1 expression in skeletal muscle contributes to abnormal fatty acid partitioning in obese humans (2005), Cell Metab., 2, 251-261.
[Biddinger 2005] Biddinger, S.B.; Almind, K.; Miyazaki, M.; Kokkotou, E.; Ntambi, J.M.; Kahn, C.R. Effects of diet and genetic background on sterol regulatory element-binding protein-1c, stearoyl-CoA desaturase 1, and the development of the metabolic syndrome (2005), Diabetes, 54, 1314-1323.
[Riserus 2005] Riserus, U.; Tan, G.D.; Fielding, B.A.; Neville, M.J.; Currie, J.; Savage, D.B.; Chatterjee, V.K.; Frayn, K.N.; ORahilly, S.; Karpe, F. Rosiglitazone increases indexes of stearoyl-CoA desaturase activity in humans: link to insulin sensitization and the role of dominant-negative mutation in peroxisome proliferator-activated receptor-gamma (2005), Diabetes, 54, 1379-1384.
[Biddinger 2006] Biddinger, S.B.; Miyazaki, M.; Boucher, J.; Ntambi, J.M.; Kahn, C.R. Leptin suppresses stearoyl-CoA desaturase 1 by mechanisms independent of insulin and sterol regulatory element-binding protein-1c (2006), Diabetes, 55, 2032-2041.
[Voss 2005] Voss, M.D.; Beha, A.; Tennagels, N.; Tschank, G.; Herling, A.W.; Quint, M.; Gerl, M.; Metz-Weidmann, C.; Haun, G.; Korn, M. Gene expression profiling in skeletal muscle of Zucker diabetic fatty rats: implications for a role of stearoyl-CoA desaturase 1 in insulin resistance (2005), Diabetologia, 48, 2622-2630.
[Dobrzyn 2006a] Dobrzyn, P.; Dobrzyn, A. Stearoyl-CoA desaturase: a new therapeutic target of liver steatosis (2006), Drug Develop. Res., 67, 643-650.
[Mutch 2005] Mutch, D.M.; Grigorov, M.; Berger, A.; Fay, L.B.; Roberts, M.A.; Watkins, S.M.; Williamson, G.; German, J.B. An integrative metabolism approach identifies stearoyl-CoA desaturase as a target for an arachidonate-enriched diet (2005), FASEB J., 19, 599-601.
[Mainieri 2006] Mainieri, D.; Summermatter, S.; Seydoux, J.; Montani, J.P.; Rusconi, S.; Russell, A.P.; Boss, O.; Buchala, A.J.; Dulloo, A.G. A role for skeletal muscle stearoyl-CoA desaturase 1 in control of thermogenesis (2006), FASEB J., 20, 1751-1753.
[Archibeque 2005] Archibeque, S.L.; Lunt, D.K.; Gilbert, C.D.; Tume, R.K.; Smith, S.B. Fatty acid indices of stearoyl-CoA desaturase do not reflect actual stearoyl-CoA desaturase enzyme activities in adipose tissues of beef steers finished with corn-, flaxseed-, or sorghum-based diets (2005), J. Anim. Sci., 83, 1153-1166.
[Chung 2007] Chung, K.Y.; Lunt, D.K.; Kawachi, H.; Yano, H.; Smith, S.B. Lipogenesis and stearoyl-CoA desaturase gene expression and enzyme activity in adipose tissue of short- and long-fed Angus and Wagyu steers fed corn- or hay-based diets (2007), J. Anim. Sci., 85, 380-387.
[Scaglia 2005b] Scaglia, N.; Igal, R.A. Stearoyl-CoA desaturase is involved in the control of proliferation, anchorage-independent growth, and survival in human transformed cells (2005), J. Biol. Chem., 280, 25339-25349.
[Man 2006] Man, W.C.; Miyazaki, M.; Chu, K.; Ntambi, J.M. Membrane topology of mouse stearoyl-CoA desaturase 1 (2006), J. Biol. Chem., 281, 1251-1260.
[Sampath 2007] Sampath, H.; Miyazaki, M.; Dobrzyn, A.; Ntambi, J.M. Stearoyl-CoA desaturase-1 mediates the pro-lipogenic effects of dietary saturated fat (2007), J. Biol. Chem., 282, 2483-2493.
[Flowers 2006] Flowers, M.T.; Miyazaki, M.; Liu, X.; Ntambi, J.M. Probing the role of stearoyl-CoA desaturase-1 in hepatic insulin resistance (2006), J. Clin. Invest., 116, 1478-1481.
[Gutierrez-Juarez 2006] Gutierrez-Juarez, R.; Pocai, A.; Mulas, C.; Ono, H.; Bhanot, S.; Monia, B.P.; Rossetti, L. Critical role of stearoyl-CoA desaturase-1 (SCD1) in the onset of diet-induced hepatic insulin resistance (2006), J. Clin. Invest., 116, 1686-1695.
[Shingfield 2006] Shingfield, K.J.; Toivonen, V.; Vanhatalo, A.; Huhtanen, P.; Griinari, J.M. Short communication: indigestible markers reduce the mammary DELTA9-desaturase index and alter the milk fatty acid composition in cows (2006), J. Dairy Sci., 89, 3006-3010.
[Dobrzyn 2006b] Dobrzyn, A.; Dobrzyn, P. Stearoyl-CoA desaturase - a new player in skeletal muscle metabolism regulation (2006), J. Physiol. Pharmacol., 57 Suppl 10, 31-42.
[Dobrzyn 2005] Dobrzyn, A.; Ntambi, J.M. Stearoyl-CoA desaturase as a new drug target for obesity treatment (2005), Obes. Rev., 6, 169-174.
[Shang 2005] Shang, X.G.; Wang, F.L.; Li, D.F.; Yin, J.D.; Li, X.J.; Yi, G.F. Effect of dietary conjugated linoleic acid on the fatty acid composition of egg yolk, plasma and liver as well as hepatic stearoyl-coenzyme A desaturase activity and gene expression in laying hens (2005), Poult. Sci., 84, 1886-1892.
[Dobrzyn 2008a] Dobrzyn, P.; Sampath, H.; Dobrzyn, A.; Miyazaki, M.; Ntambi, J.M. Loss of stearoyl-CoA desaturase 1 inhibits fatty acid oxidation and increases glucose utilization in the heart (2008), Am. J. Physiol. Endocrinol. Metab., 294, E357-E364.
[Mar-Heyming 2008] Mar-Heyming, R.; Miyazaki, M.; Weissglas-Volkov, D.; Kolaitis, N.A.; Sadaat, N.; Plaisier, C.; Pajukanta, P.; Cantor, R.M.; de Bruin, T.W.; Ntambi, J.M.; Lusis, A.J. Association of stearoyl-CoA desaturase 1 activity with familial combined hyperlipidemia (2008), Arterioscler. Thromb. Vasc. Biol., 28, 1193-1199.
[Zhao 2007] Zhao, H.; Serby, M.D.; Smith, H.T.; Cao, N.; Suhar, T.S.; Surowy, T.K.; Camp, H.S.; Collins, C.A.; Sham, H.L.; Liu, G. Discovery of 1-(4-phenoxypiperidin-1-yl)-2-arylaminoethanone stearoyl-CoA desaturase 1 inhibitors (2007), Bioorg. Med. Chem. Lett., 17, 3388-3391.
[Xin 2008] Xin, Z.; Zhao, H.; Serby, M.D.; Liu, B.; Liu, M.; Szczepankiewicz, B.G.; Nelson, L.T.; Smith, H.T.; Suhar, T.S.; Janis, R.S.; Cao, N.; Camp, H.S.; Collins, C.A.; Sham, H.L.; Surowy, T.K.; Liu, G. Discovery of piperidine-aryl urea-based stearoyl-CoA desaturase 1 inhibitors (2008), Bioorg. Med. Chem. Lett., 18, 4298-4302.
[Stefan 2008] Stefan, N.; Peter, A.; Cegan, A.; Staiger, H.; Machann, J.; Schick, F.; Claussen, C.D.; Fritsche, A.; Haering, H.U.; Schleicher, E. Low hepatic stearoyl-CoA desaturase 1 activity is associated with fatty liver and insulin resistance in obese humans (2008), Diabetologia, 51, 648-656.
[Chang 2008] Chang, Y.; Wesenberg, G.; Bingman, C.A.; Fox, B.G. In vivo inactivation of mycobacterial integral membrane stearoyl-CoA desaturase DesA3 by a C-terminal specific degradation process (2008), J. Bacteriol., 190, 6686-6696.
[Christianson 2008] Christianson, J.L.; Nicoloro, S.; Straubhaar, J.; Czech, M.P. Stearoyl-CoA desaturase 2 is required for peroxisome proliferator-activated receptor gamma expression and adipogenesis in cultured 3T3-L1 cells (2008), J. Biol. Chem., 283, 2906-2916.
[Major 2008] Major, C.A.; Ryan, K.; Bennett, A.J.; Lock, A.L.; Bauman, D.E.; Salter, A.M. Inhibition of stearoyl CoA desaturase activity induces hypercholesterolemia in the cholesterol-fed hamster (2008), J. Lipid Res., 49, 1456-1465.
[Yee 2008] Yee, J.K.; Mao, C.S.; Hummel, H.S.; Lim, S.; Sugano, S.; Rehan, V.K.; Xiao, G.; Lee, W.N. Compartmentalization of stearoyl-CoA desaturase enzyme-1 activity in HepG2 cells (2008), J. Lipid Res., 49, 2124-2134.
[Liu 2007] Liu, G.; Lynch, J.K.; Freeman, J.; Liu, B.; Xin, Z.; Zhao, H.; Serby, M.D.; Kym, P.R.; Suhar, T.S.; Smith, H.T.; Cao, N.; Yang, R.; Janis, R.S.; Krauser, J.A.; Cepa, S.P.; Beno, D.W.; Sham, H.L.; Collins, C.A.; Surowy, T.K.; Camp, H.S. Discovery of potent, selective, orally bioavailable stearoyl-CoA desaturase 1 inhibitors (2007), J. Med. Chem., 50, 3086-3100.
[Toyama 2007] Toyama, T.; Kudo, N.; Mitsumoto, A.; Hibino, Y.; Tsuda, T.; Kawashima, Y. Stearoyl-CoA desaturase activity is elevated by the suppression of its degradation by clofibric acid in the liver of rats (2007), J. Pharmacol. Sci., 103, 383-390.
[Lengi 2007] Lengi, A.J.; Corl, B.A. Identification and characterization of a novel bovine stearoyl-CoA desaturase isoform with homology to human SCD5 (2007), Lipids, 42, 499-508.
[Wang 2008] Wang, J.; Yu, L.; Wang, H.; Gao, Y.; Schrementi, J.P.; Porter, R.K.; Yurek, D.A.; Kuo, M.; Suen, C.S.; Cao, G.; Bean, J.S.; Kauffman, R.F.; Qian, Y. Identification and characterization of hamster stearoyl-CoA desaturase isoforms (2008), Lipids, 43, 197-205.
[Melhus 2008] Melhus, H.; Riserus, U.; Warensjoe, E.; Wernroth, L.; Jensevik, K.; Berglund, L.; Vessby, B.; Michaelsson, K. A high activity index of stearoyl-CoA desaturase is associated with increased risk of fracture in men (2008), Osteoporos. Int., 19, 929-934.
[Goren 2008] Goren, M.A.; Fox, B.G. Wheat germ cell-free translation, purification, and assembly of a functional human stearoyl-CoA desaturase complex (2008), Protein Expr. Purif., 62, 171-178.
[Peter 2008] Peter, A.; Weigert, C.; Staiger, H.; Rittig, K.; Cegan, A.; Lutz, P.; Machicao, F.; Haering, H.U.; Schleicher, E. Induction of stearoyl-CoA desaturase protects human arterial endothelial cells against lipotoxicity (2008), Am. J. Physiol. Endocrinol. Metab., 295, E339-E349.
[Paton 2009] Paton, C.M.; Ntambi, J.M. Biochemical and physiological function of stearoyl-CoA desaturase (2009), Am. J. Physiol. Endocrinol. Metab., 297, E28-E37.
[Soulard 2008] Soulard, P.; McLaughlin, M.; Stevens, J.; Connolly, B.; Coli, R.; Wang, L.; Moore, J.; Kuo, M.S.; LaMarr, W.A.; Ozbal, C.C.; Bhat, B.G. Development of a high-throughput screening assay for stearoyl-CoA desaturase using rat liver microsomes, deuterium labeled stearoyl-CoA and mass spectrometry (2008), Anal. Chim. Acta, 627, 105-111.
[Dillon 2008] Dillon, R.; Greig, M.J.; Bhat, B.G. Development of a novel LC/MS method to quantitate cellular stearoyl-CoA desaturase activity (2008), Anal. Chim. Acta, 627, 99-104.
[Macdonald 2009] Macdonald, M.L.; Bissada, N.; Vallance, B.A.; Hayden, M.R. Absence of stearoyl-CoA desaturase-1 does not promote DSS-induced acute colitis (2009), Biochim. Biophys. Acta, 1791, 1166-1172.
[Flowers 2009] Flowers, M.T.; Ntambi, J.M. Stearoyl-CoA desaturase and its relation to high-carbohydrate diets and obesity (2009), Biochim. Biophys. Acta, 1791, 85-91.
[Koltun 2009a] Koltun, D.O.; Parkhill, E.Q.; Vasilevich, N.I.; Glushkov, A.I.; Zilbershtein, T.M.; Ivanov, A.V.; Cole, A.G.; Henderson, I.; Zautke, N.A.; Brunn, S.A.; Mollova, N.; Leung, K.; Chisholm, J.W.; Zablocki, J. Novel, potent, selective, and metabolically stable stearoyl-CoA desaturase (SCD) inhibitors (2009), Bioorg. Med. Chem. Lett., 19, 2048-2052.
[Koltun 2009b] Koltun, D.O.; Vasilevich, N.I.; Parkhill, E.Q.; Glushkov, A.I.; Zilbershtein, T.M.; Mayboroda, E.I.; Boze, M.A.; Cole, A.G.; Henderson, I.; Zautke, N.A.; Brunn, S.A.; Chu, N.; Hao, J.; Mollova, N.; Leung, K.; Chisholm, J.W.; Zablocki, J. Orally bioavailable, liver-selective stearoyl-CoA desaturase (SCD) inhibitors (2009), Bioorg. Med. Chem. Lett., 19, 3050-3053.
[Koltun 2009c] Koltun, D.O.; Zilbershtein, T.M.; Migulin, V.A.; Vasilevich, N.I.; Parkhill, E.Q.; Glushkov, A.I.; McGregor, M.J.; Brunn, S.A.; Chu, N.; Hao, J.; Mollova, N.; Leung, K.; Chisholm, J.W.; Zablocki, J. Potent, orally bioavailable, liver-selective stearoyl-CoA desaturase (SCD) inhibitors (2009), Bioorg. Med. Chem. Lett., 19, 4070-4074.
[Uto 2009a] Uto, Y.; Ogata, T.; Harada, J.; Kiyotsuka, Y.; Ueno, Y.; Miyazawa, Y.; Kurata, H.; Deguchi, T.; Watanabe, N.; Takagi, T.; Wakimoto, S.; Okuyama, R.; Abe, M.; Kurikawa, N.; Kawamura, S.; Yamato, M.; Osumi, J. Novel and potent inhibitors of stearoyl-CoA desaturase-1. Part I: Discovery of 3-(2-hydroxyethoxy)-4-methoxy-N-[5-(3-trifluoromethylbenzyl)thiazol-2-yl]benzamide (2009), Bioorg. Med. Chem. Lett., 19, 4151-4158.
[Uto 2009b] Uto, Y.; Ogata, T.; Kiyotsuka, Y.; Miyazawa, Y.; Ueno, Y.; Kurata, H.; Deguchi, T.; Yamada, M.; Watanabe, N.; Takagi, T.; Wakimoto, S.; Okuyama, R.; Konishi, M.; Kurikawa, N.; Kono, K.; Osumi, J. Novel and potent inhibitors of stearoyl-CoA desaturase-1. Part II: Identification of 4-ethylamino-3-(2-hydroxyethoxy)-N-[5-(3-trifluoromethylbenzyl)thiazol-2-yl]benzamide and its biological evaluation (2009), Bioorg. Med. Chem. Lett., 19, 4159-4166.
[Li 2009a] Li, C.S.; Belair, L.; Guay, J.; Murgasva, R.; Sturkenboom, W.; Ramtohul, Y.K.; Zhang, L.; Huang, Z. Thiazole analog as stearoyl-CoA desaturase 1 inhibitor (2009), Bioorg. Med. Chem. Lett., 19, 5214-5217.
[Uto 2010] Uto, Y.; Ogata, T.; Kiyotsuka, Y.; Ueno, Y.; Miyazawa, Y.; Kurata, H.; Deguchi, T.; Watanabe, N.; Konishi, M.; Okuyama, R.; Kurikawa, N.; Takagi, T.; Wakimoto, S.; Ohsumi, J. Novel benzoylpiperidine-based stearoyl-CoA desaturase-1 inhibitors: Identification of 6-[4-(2-methylbenzoyl)piperidin-1-yl]pyridazine-3-carboxylic acid (2-hydroxy-2-pyridin-3-ylethyl)amide and its plasma triglyceride-lowering effects in Zucker fatty rats (2010), Bioorg. Med. Chem. Lett., 20, 341-345.
[Petersson 2008] Petersson, H.; Basu, S.; Cederholm, T.; Riserus, U. Serum fatty acid composition and indices of stearoyl-CoA desaturase activity are associated with systemic inflammation: Longitudinal analyses in middle-aged men (2008), Br. J. Nutr., 99, 1186-1189.
[Chen 2008] Chen, C.; Shah, Y.M.; Morimura, K.; Krausz, K.W.; Miyazaki, M.; Richardson, T.A.; Morgan, E.T.; Ntambi, J.M.; Idle, J.R.; Gonzalez, F.J. Metabolomics reveals that hepatic stearoyl-CoA desaturase 1 downregulation exacerbates inflammation and acute colitis (2008), Cell Metab., 7, 135-147.
[Matouskova 2008] Matouskova, P.; Luxova, A.; Matouskova, J.; Jiros, P.; Svatos, A.; Valterova, I.; Pichova, I. A DELTA9 desaturase from Bombus lucorum males: investigation of the biosynthetic pathway of marking pheromones (2008), ChemBioChem, 9, 2534-2541.
[Peter 2009] Peter, A.; Weigert, C.; Staiger, H.; Machicao, F.; Schick, F.; Machann, J.; Stefan, N.; Thamer, C.; Haering, H.U.; Schleicher, E. Individual stearoyl-CoA desaturase 1 expression modulates endoplasmic reticulum stress and inflammation in human myotubes and is associated with skeletal muscle lipid storage and insulin sensitivity in vivo (2009), Diabetes, 58, 1757-1765.
[Kotronen 2009] Kotronen, A.; Seppaenen-Laakso, T.; Westerbacka, J.; Kiviluoto, T.; Arola, J.; Ruskeepaeae, A.L.; Oresic, M.; Yki-Jaervinen, H. Hepatic stearoyl-CoA desaturase (SCD)-1 activity and diacylglycerol but not ceramide concentrations are increased in the nonalcoholic human fatty liver (2009), Diabetes, 58, 203-208.
[Issandou 2009] Issandou, M.; Bouillot, A.; Brusq, J.M.; Forest, M.C.; Grillot, D.; Guillard, R.; Martin, S.; Michiels, C.; Sulpice, T.; Daugan, A. Pharmacological inhibition of stearoyl-CoA desaturase 1 improves insulin sensitivity in insulin-resistant rat models (2009), Eur. J. Pharmacol., 618, 28-36.
[Dobrzyn 2008b] Dobrzyn, A.; Dobrzyn, P. Inhibition of stearoyI-CoA desaturase by cyclic amine derivatives (2008), Expert Opin. Ther. Pat., 18, 457-460.
[Liu 2009] Liu, G. Stearoyl-CoA desaturase inhibitors: update on patented compounds (2009), Expert Opin. Ther. Pat., 19, 1169-1191.
[Taugbol 2008] Taugbol, O.; Karlengen, I.J.; Bolstad, T.; Aastveit, A.H.; Harstad, O.M. Cobalt supplied per os reduces the mammary DELTA9-desaturase index of bovine milk (2008), J. Anim. Sci., 86, 3062-3068.
[Sampath 2009] Sampath, H.; Flowers, M.T.; Liu, X.; Paton, C.M.; Sullivan, R.; Chu, K.; Zhao, M.; Ntambi, J.M. Skin-specific deletion of stearoyl-CoA desaturase-1 alters skin lipid composition and protects mice from high fat diet-induced obesity (2009), J. Biol. Chem., 284, 19961-19973.
[Li 2009b] Li, Z.Z.; Berk, M.; McIntyre, T.M.; Feldstein, A.E. Hepatic lipid partitioning and liver damage in nonalcoholic fatty liver disease: role of stearoyl-CoA desaturase (2009), J. Biol. Chem., 284, 5637-5644.
[Velliquette 2009] Velliquette, R.; Gillies, P.; Kris-Etherton, P.; Green, J.; Zhao, G.; Vanden Heuvel, J. Regulation of human stearoyl-CoA desaturase by omega-3 and omega-6 fatty acids: Implications for the dietary management of elevated serum triglycerides (2009), J. Clin. Lipidol., 3, 281-288.
[Soyeurt 2008] Soyeurt, H.; Dehareng, F.; Mayeres, P.; Bertozzi, C.; Gengler, N. Variation of DELTA9-desaturase activity in dairy cattle (2008), J. Dairy Sci., 91, 3211-3224.
[Li 2009c] Li, Y.; Xu, X.; Dietrich, M.; Urlacher, V.; Schmid, R.; Ouyang, P.; He, B. Identification and functional expression of a DELTA9 fatty acid desaturase from the marine bacterium Pseudoalteromonas sp. MLY15 (2009), J. Mol. Catal. B, 56, 96-101.
[Zhou 2009] Zhou, Y.E.; Egeland, G.M.; Meltzer, S.J.; Kubow, S. The association of desaturase 9 and plasma fatty acid composition with insulin resistance-associated factors in female adolescents (2009), Metab. Clin. Exp., 58, 158-166.
[Gratraud 2009] Gratraud, P.; Huws, E.; Falkard, B.; Adjalley, S.; Fidock, D.A.; Berry, L.; Jacobs, W.R.; Baird, M.S.; Vial, H.; Kremer, L. Oleic acid biosynthesis in Plasmodium falciparum: Characterization of the stearoyl-CoA desaturase and investigation as a potential therapeutic target (2009), PLoS ONE, 4, e6889.
[Lausada 2009] Lausada, N.; de Gomez Dumm, I.N.; Raimondi, J.C.; de Alaniz, M.J. Effect of cyclosporine and sirolimus on fatty acid desaturase activities in cultured HEPG2 cells (2009), Transplant. Proc., 41, 1865-1870.
[Reh 2008] Reh, R.; Ozols, J.; Clement, B. Involvement of stearoyl-CoA desaturase in the reduction of amidoxime prodrugs (2008), Xenobiotica, 38, 1177-1190.
[Lienard 2010] Lienard, M.A.; Lassance, J.M.; Wang, H.L.; Zhao, C.H.; Piskur, J.; Johansson, T.; Loefstedt, C. Elucidation of the sex-pheromone biosynthesis producing 5,7-dodecadienes in Dendrolimus punctatus (Lepidoptera: Lasiocampidae) reveals DELTA 11- and DELTA 9-desaturases with unusual catalytic properties (2010), Insect Biochem. Mol. Biol., 40, 440-452.
[Powell 2010] Powell, D.A.; Ramtohul, Y.; Lebrun, M.E.; Oballa, R.; Bhat, S.; Falgueyret, J.P.; Guiral, S.; Huang, Z.; Skorey, K.; Tawa, P.; Zhang, L. 2-Aryl benzimidazoles: human SCD1-specific stearoyl coenzyme-A desaturase inhibitors (2010), Bioorg. Med. Chem. Lett., 20, 6366-6369.
[Igal 2010] Igal, R.A. Stearoyl-CoA desaturase-1: a novel key player in the mechanisms of cell proliferation, programmed cell death and transformation to cancer (2010), Carcinogenesis, 31, 1509-1515.
[Su 2010] Su, C.; Gullberg, H.; Simko, H.; Luthman, M.; Edlund, P.O.; Lundbaeck, T. A novel assay of cellular stearoyl-CoA desaturase activity of primary rat hepatocytes by HPLC (2010), J. Chromatogr. B, 878, 2427-2432.
[Tremblay 2010] Tremblay, A.E.; Tan, N.; Whittle, E.; Hodgson, D.J.; Dawson, B.; Buist, P.H.; Shanklin, J. Stereochemistry of 10-sulfoxidation catalyzed by a soluble Delta9 desaturase (2010), Org. Biomol. Chem., 8, 1322-1328.
[Stamatikos 2013] Stamatikos, A.D.; Paton, C.M. Role of stearoyl-CoA desaturase-1 in skeletal muscle function and metabolism (2013), Am. J. Physiol. Endocrinol. Metab., 305, E767-E775.
[Alloatti 2011] Alloatti, A.; Gupta, S.; Gualdron-Lopez, M.; Nguewa, P.A.; Altabe, S.G.; Deumer, G.; Wallemacq, P.; Michels, P.A.; Uttaro, A.D. Stearoyl-CoA desaturase is an essential enzyme for the parasitic protist Trypanosoma brucei (2011), Biochem. Biophys. Res. Commun., 412, 286-290.
[Ramtohul 2011] Ramtohul, Y.K.; Powell, D.; Leclerc, J.P.; Leger, S.; Oballa, R.; Black, C.; Isabel, E.; Li, C.S.; Crane, S.; Robichaud, J.; Guay, J.; Guiral, S.; Zhang, L.; Huang, Z. Bicyclic heteroaryl inhibitors of stearoyl-CoA desaturase: from systemic to liver-targeting inhibitors (2011), Bioorg. Med. Chem. Lett., 21, 5692-5696.
[Matter 2013] Matter, H.; Zoller, G.; Herling, A.W.; Sanchez-Arias, J.A.; Philippo, C.; Namane, C.; Kohlmann, M.; Pfenninger, A.; Voss, M.D. Benzimidazole-carboxamides as potent and bioavailable stearoyl-CoA desaturase (SCD1) inhibitors from ligand-based virtual screening and chemical optimization (2013), Bioorg. Med. Chem. Lett., 23, 1817-1822.
[Yang 2013] Yang, S.M.; Tang, Y.; Zhang, R.; Lu, H.; Kuo, G.H.; Gaul, M.D.; Li, Y.; Ho, G.; Conway, J.G.; Liang, Y.; Lenhard, J.M.; Demarest, K.T.; Murray, W.V. 4-Bicyclic heteroaryl-piperidine derivatives as potent, orally bioavailable stearoyl-CoA desaturase-1 (SCD1) inhibitors. Part 1: urea-based analogs (2013), Bioorg. Med. Chem. Lett., 23, 6773-6776.
[Yang 2014] Yang, S.M.; Tang, Y.; Rano, T.; Lu, H.; Kuo, G.H.; Gaul, M.D.; Li, Y.; Ho, G.; Lang, W.; Conway, J.G.; Liang, Y.; Lenhard, J.M.; Demarest, K.T.; Murray, W.V. 4-Bicyclic heteroaryl-piperidine derivatives as potent, orally bioavailable stearoyl-CoA desaturase-1 (SCD1) inhibitors: Part 2. Pyridazine-based analogs (2014), Bioorg. Med. Chem. Lett., 24, 1437-1441.
[Nashed 2012] Nashed, M.; Chisholm, J.W.; Igal, R.A. Stearoyl-CoA desaturase activity modulates the activation of epidermal growth factor receptor in human lung cancer cells (2012), Exp. Biol. Med. (Maywood), 237, 1007-1017.
[Yokoyama 2012] Yokoyama, S.; Hosoi, T.; Ozawa, K. Stearoyl-CoA desaturase 1 (SCD1) is a key factor mediating diabetes in MyD88-deficient mice (2012), Gene, 497, 340-343.
[Sampath 2014] Sampath, H.; Ntambi, J.M. The role of Stearoyl-CoA desaturase-1 in skin integrity and whole body energy balance (2014), J. Biol. Chem., 289, 2482-2488.
[Takahashi 2013] Takahashi, H.; Nakayama, R.; Hayashi, S.; Nemoto, T.; Murase, Y.; Nomura, K.; Takahashi, T.; Kubo, K.; Marui, S.; Yasuhara, K.; Nakamura, T.; Sueo, T.; Takahashi, A.; Tsutsumiuchi, K.; Ohta, T.; Kawai, A.; Sugita, S.; Yamamoto, S.; Kobayashi, T.; Honda, H.; Yoshida, T.; Hasegawa, T. Macrophage migration inhibitory factor and stearoyl-CoA desaturase 1: potential prognostic markers for soft tissue sarcomas based on bioinformatics analyses (2013), PLoS ONE, 8, e78250.
[Nagi 1983] Nagi, M.; Cook, L.; Prasad, M.R.; Cinti, D.L. Site of participation of cytochrome b5 in hepatic microsomal fatty acid chain elongation. Electron input in the first reduction step (1983), J. Biol. Chem., 258, 14823-14828.
[Koeberle 2016] Koeberle, A.; Loeser, K.; Thuermer, M. Stearoyl-CoA desaturase-1 and adaptive stress signaling (2016), Biochim. Biophys. Acta, 1861, 1719-1726 .
[Aardema 2017] Aardema, H.; van Tol, H.T.A.; Wubbolts, R.W.; Brouwers, J.F.H.M.; Gadella, B.M.; Roelen, B.A.J. Stearoyl-CoA desaturase activity in bovine cumulus cells protects the oocyte against saturated fatty acid stress (2017), Biol. Reprod., 96, 982-992 .
[Sun 2015] Sun, S.; Zhang, Z.; Pokrovskaia, N.; Chowdhury, S.; Jia, Q.; Chang, E.; Khakh, K.; Kwan, R.; McLaren, D.G.; Radomski, C.C.; Ratkay, L.G.; Fu, J.; Dales, N.A.; Winther, M.D. Discovery of triazolone derivatives as novel, potent stearoyl-CoA desaturase-1 (SCD1) inhibitors (2015), Bioorg. Med. Chem., 23, 455-465 .
[Iwai 2016] Iwai, T.; Kume, S.; Chin-Kanasaki, M.; Kuwagata, S.; Araki, H.; Takeda, N.; Sugaya, T.; Uzu, T.; Maegawa, H.; Araki, S.I. Stearoyl-CoA desaturase-1 protects cells against lipotoxicity-mediated apoptosis in proximal tubular cells (2016), Int. J. Mol. Sci., 17, E1868 .
[Ma 2017] Ma, M.K.F.; Lau, E.Y.T.; Leung, D.H.W.; Lo, J.; Ho, N.P.Y.; Cheng, L.K.W.; Ma, S.; Lin, C.H.; Copland, J.A.; Ding, J.; Lo, R.C.L.; Ng, I.O.L.; Lee, T.K.W. Stearoyl-CoA desaturase regulates sorafenib resistance via modulation of ER stress-induced differentiation (2017), J. Hepatol., 67, 979-990 .
[Jung 2016] Jung, W.; Kim, E.J.; Han, S.J.; Choi, H.G.; Kim, S. Characterization of stearoyl-CoA desaturases from a psychrophilic antarctic copepod, Tigriopus kingsejongensis (2016), Mar. Biotechnol., 18, 564-574 .
[Yang 2017] Yang, C.; Lim, W.; Bazer, F.W.; Song, G. Oleic acid stimulation of motility of human extravillous trophoblast cells is mediated by stearoyl-CoA desaturase-1 activity (2017), Mol. Hum. Reprod., 23, 755-770 .
[Bai 2015] Bai, Y.; McCoy, J.G.; Levin, E.J.; Sobrado, P.; Rajashankar, K.R.; Fox, B.G.; Zhou, M. X-ray structure of a mammalian stearoyl-CoA desaturase (2015), Nature, 524, 252-256 .
[Rodriguez-Cuenca 2016] Rodriguez-Cuenca, S.; Whyte, L.; Hagen, R.; Vidal-Puig, A.; Fuller, M. Stearoyl-CoA desaturase 1 Is a key determinant of membrane lipid composition in 3T3-L1 adipocytes (2016), PLoS ONE, 11, e0162047 .
[Poliakov 2017] Poliakov, E.; Samuel, W.; Duncan, T.; Gutierrez, D.B.; Mata, N.L.; Redmond, T.M. Inhibitory effects of fenretinide metabolites N-[4-methoxyphenyl]retinamide (MPR) and 4-oxo-N-(4-hydroxyphenyl)retinamide (3-keto-HPR) on fenretinide molecular targets beta-carotene oxygenase 1, stearoyl-CoA desaturase 1 and dihydroceramide DELTA4-desaturase 1 (2017), PLoS ONE, 12, e0176487 .
[Lyn 2014] Lyn, R.K.; Singaravelu, R.; Kargman, S.; OHara, S.; Chan, H.; Oballa, R.; Huang, Z.; Jones, D.M.; Ridsdale, A.; Russell, R.S.; Partridge, A.W.; Pezacki, J.P. Stearoyl-CoA desaturase inhibition blocks formation of hepatitis C virus-induced specialized membranes (2014), Sci. Rep., 4, 4549 .
[Chen 2016] Chen, L.; Ren, J.; Yang, L.; Li, Y.; Fu, J.; Li, Y.; Tian, Y.; Qiu, F.; Liu, Z.; Qiu, Y. Stearoyl-CoA desaturase-1 mediated cell apoptosis in colorectal cancer by promoting ceramide synthesis (2016), Sci. Rep., 6, 19665 .
[ALJohani 2017] ALJohani, A.M.; Syed, D.N.; Ntambi, J.M. Insights into stearoyl-CoA desaturase-1 regulation of systemic metabolism (2017), Trends Endocrinol. Metab., 28, 831-842 .